# Maleylpyruvate
KEGG compound C02167
Also called: Maleylpyruvic acid; 3-Maleylpyruvate; (2Z)-4,6-Dioxohept-2-enedioic acid

[Properties]
* Formula: C7H6O6
* Exact mass: 186.0164
* Mol weight: 186.12

[Reactions]
* 2,5-Dihydroxybenzoate + Oxygen <=> Maleylpyruvate (R02656, EC 1.13.11.4)
* Maleylpyruvate <=> 3-Fumarylpyruvate (R03868, EC 5.2.1.2, 5.2.1.4)
* 2-Oxo-3-(5-oxofuran-2-ylidene)propanoate + H2O <=> Maleylpyruvate (R10135, EC 3.1.1.91)
* Maleylpyruvate + H2O <=> Maleic acid + Pyruvate (R11257, EC 3.7.1.23)

[Pathways]
* Tyrosine metabolism (map00350)
* Metabolic pathways (map01100)
* Microbial metabolism in diverse environments (map01120)

[Classification]
* Lipids > FA  Fatty acyls > FA01 Fatty Acids and Conjugates > FA0117 Dicarboxylic acids

[Cross-references]
* PubChem: 5242
* ChEBI: 16727 30859
* LIPIDMAPS: LMFA01170065
* J-GLOBAL: J1.611.700E
